3 reactions in ModelSEED biochemistry, ordered through shared intermediates.

1. ATP:L-methionine S-adenosyltransferase (rxn00126): H2O + ATP + L-Methionine => Phosphate + PPi + S-Adenosyl-L-methionine. EC 2.5.1.6
2. S-Adenosyl-L-homocysteine hydrolase (rxn00141): H2O + S-Adenosyl-homocysteine <=> Homocysteine + Adenosine. EC 3.3.1.1; dG'0 8.3 +/- 0.0 kcal/mol (openTECR)
3. RXN-7605.c (rxn24326): S-Adenosyl-L-methionine + Demethylated-methyl-acceptors <=> S-Adenosyl-homocysteine + Methylated-methyl-acceptors. EC 2.1.1.-

The MetaCyc pathway above is L-methionine degradation I (to L-homocysteine).
Classes: S-adenosyl-L-methionine cycle; L-methionine Degradation; L-methionine Salvage; L-cysteine Biosynthesis; L-methionine Biosynthesis; Proteinogenic Amino Acid Biosynthesis; Amino Acid Biosynthesis; Proteinogenic Amino Acid Degradation; Amino Acid Degradation; Degradation/Utilization/Assimilation
Contained in: S-adenosyl-L-methionine cycle II; superpathway of L-cysteine biosynthesis (mammalian); superpathway of L-methionine salvage and degradation
Contains: S-adenosyl-L-methionine biosynthesis